Pathway: coenzyme A biosynthesis
Organism: Clostridium tetani (strain Massachusetts / E88)

Class: Cofactor biosynthesis

Sub-pathway: CoA from (R)-pantothenate
Step 1 of 5: Type III pantothenate kinase, gene coaX (CTC_00207), UniProt Q899H1, EC 2.7.1.33
  (R)-pantothenate + ATP = (R)-4'-phosphopantothenate + ADP + H(+) [RHEA:16373]
  Cofactors: NH4(+), K(+)
  Location: Cytoplasm
  Evidence for the pathway: by sequence model
Step 4 of 5: Phosphopantetheine adenylyltransferase, gene coaD (CTC_01234), UniProt Q895N8, EC 2.7.7.3
  (R)-4'-phosphopantetheine + ATP + H(+) = 3'-dephospho-CoA + diphosphate [RHEA:19801]
  Cofactors: Mg(2+)
  Location: Cytoplasm
  Function: Reversibly transfers an adenylyl group from ATP to 4'-phosphopantetheine, yielding dephospho-CoA (dPCoA) and pyrophosphate.
  Evidence for the pathway: by sequence model
Step 5 of 5: Dephospho-CoA kinase, gene coaE (CTC_02101), UniProt Q892J5, EC 2.7.1.24
  3'-dephospho-CoA + ATP = ADP + CoA + H(+) [RHEA:18245]
  Location: Cytoplasm
  Evidence for the pathway: by sequence model
